Coat protein complex I
Organism: Homo sapiens
Source: HGNC, mainclass

Members (9):
- ARCN1, COPA, COPB1, COPB2, COPE, COPG1, COPG2, COPZ1, COPZ2